# oc (ocelliless)

Organism: Drosophila melanogaster
Source: DroID transcription factor to gene interactions

Targets from REDfly-18-JAN-11 (1):
oc
